Left side:
- N-hexadecanoyl-1,2-diacyl-sn-glycero-3-phosphoethanolamine [N-hexadecanoylphosphatidylethanolamine(1−)]: CHEBI:78085; formula C23H41NO9PR2, charge -1; SMILES *C(=O)OC[C@H](COP(=O)([O-])OCCNC(=O)CCCCCCCCCCCCCCC)OC(*)=O
- H2O [water]: CHEBI:15377; formula H2O, charge 0; SMILES O
Right side:
- N-hexadecanoylethanolamine [palmitoyl ethanolamide]: CHEBI:71464; formula C18H37NO2, charge 0; SMILES CCCCCCCCCCCCCCCC(=O)NCCO
- a 1,2-diacyl-sn-glycero-3-phosphate [1,2-diacyl-sn-glycerol 3-phosphate(2−)]: CHEBI:58608; formula C5H5O8PR2, charge -2; SMILES [1*]C(=O)OC[C@H](COP(=O)([O-])[O-])OC([2*])=O
- H(+) [hydron]: CHEBI:15378; formula H, charge 1; SMILES [H+]
Reaction SMILES (left to right): *C(=O)OC[C@H](COP(=O)([O-])OCCNC(=O)CCCCCCCCCCCCCCC)OC(*)=O.[H]O[H]>>CCCCCCCCCCCCCCCC(=O)NCCO.[1*]C(=O)OC[C@H](COP(=O)([O-])[O-])OC([2*])=O.[H+]
Status: approved, chemically balanced.

Literature: PMID:27571266

These participants make up RHEA:56544: N-hexadecanoyl-1,2-diacyl-sn-glycero-3-phosphoethanolamine + H2O = N-hexadecanoylethanolamine + a 1,2-diacyl-sn-glycero-3-phosphate + H(+)
Gene Ontology function: GO:0070290 N-acylphosphatidylethanolamine-specific phospholipase D activity
Specific form of: an N-acyl-1,2-diacyl-sn-glycero-3-phosphoethanolamine + H2O = an N-acylethanolamine + a 1,2-diacyl-sn-glycero-3-phosphate + H(+) (RHEA:33159)
General form of 2 reaction(s):
- N-hexadecanoyl-1,2-di-(9Z-octadecenoyl)-sn-glycero-3-phosphoethanolamine + H2O = N-hexadecanoylethanolamine + 1,2-di-(9Z-octadecenoyl)-sn-glycero-3-phosphate + H(+) (RHEA:45540)
- N,1-dihexadecanoyl-2-(9Z,12Z-octadecadienoyl)-sn-glycero-3-phosphoethanolamine + H2O = 1-hexadecanoyl-2-(9Z,12Z-octadecadienoyl)-sn-glycero-3-phosphate + N-hexadecanoylethanolamine + H(+) (RHEA:45596)
